Curated chemical-gene interactions, Comparative Toxicogenomics Database
Organism: Felis catus

Interactions in context:
- CYP2B1 results in increased susceptibility to the compound (PMID 11332993)

Compound: Ifosfamide (MeSH D007069)
